Organism: Homo sapiens
Source: CellChatDB v2

Ligand -> receptor pairs (+ joins subunits):
PROC -> PROCR (secreted signaling)

Ligand-side genes: PROC (Vitamin K-dependent protein C)
Receptor genes: PROCR (Endothelial protein C receptor)

Signalling family: PROC signalling